Schematic representation of the antiproliferative and antimetastatic effects of fisetin in human RCC cells
Fisetin Suppresses the Proliferation and Metastasis of Renal Cell Carcinoma through Upregulation of MEK/ERK-Targeting CTSS and ADAM9. Min-Hong Hsieh, et al. Cells. 2019 Sep;8(9):948. PMC6770737, F8

Schematic representation of the antiproliferative and antimetastatic effects of fisetin in human RCC cells. Fisetin has antiproliferative and antimetastatic effects on human RCC cells mediated by the downregulation of CTSS and ADAM9 through the ERK signaling pathway.

Possible Mus musculus genes, matched automatically to the figure's text: oh, Ctss, Adam9
